serotonin and melatonin biosynthesis

Organisms with evidence: Homo sapiens, Mus musculus, Oryza sativa Inferred from experiment [Kang10], Rattus norvegicus
Source: MetaCyc

Identifier: PWY-6030
Pathway class: Hormone, Neurotransmitter, and Signaling Molecule Biosynthesis
Expected taxonomic range: Viridiplantae; Metazoa
References: PMID 18516223, 19630576, 11592814, 9468332, 10333495, 11113566, 3941912, 20586889, 9238858, 7899493, 1680529, 16615082, 20478436, 8128228, 11821057, 21517957, 1540578, 2762302, 10727395, 9674691, 12379098, 21852350

Summary:
Background

Serotonin and melatonin are both derived from the amino acid L-tryptophan. Serotonin is a monoamine neurotransmitter found in the CNS and gut. In the CNS, it is causally involved in the regulation of mood, sleep, appetite, memory and learning [PMID 16615082]. Modulation of serotonin at synapses is the modus operandi of several classes of antidepressants. Serotonin in the periphery is expressed in the enterochromaffin cells of the gastrointestinal tract and regulates gut motility. Released from the enterochromaffin cells, it is taken up by platelets and plays a role in primary homeostasis and cell mediated immune responses [PMID 19630576]. Circulating serotonin derived from peripheral tissues is primarily metabolized in the liver to 5-hydroxyindole acetate, which is excreted in the urine, see serotonin degradation.

Melatonin is a hormone regulating a number of different physiological functions including sleep induction, circadian rhythm, oxidative stress and immune response [PMID 9674691]. It is synthesized nocturnally in the pineal gland [PMID 20478436].

About this Pathway

The biosynthesis of serotonin and melatonin utilize some common reactions starting from L-tryptophan. Tryptophan hydroxylase catalyzes the rate-limiting step of serotonin biosynthesis, the oxidation of L-tryptophan to 5-hydroxy-L-tryptophan [PMID 12379098]. The reaction, which occurs in the presence of molecular oxygen, requires tetrahydrobiopterin as a cofactor. Aromatic L-amino-acid decarboxylase is a pyridoxal 5-phosphate (PLP)-dependent enzyme that catalyzes the decarboxylation of 5-hydroxy-L-tryptophan to the indoleamine serotonin [PMID 1540578].

Serotonin N-acetyltransferase catalyzes the N-acetylation of serotonin to N-acetylserotonin, the rate-limiting step in melatonin synthesis. It is this enzyme which controls the circadian rhythm of melatonin production by the pineal gland. In all vertebrates, enzyme activity is highest at night time and activity decreases very rapidly upon exposure to light [PMID 9238858]. Rhythms in the mammalian pineal gland are set by afferent information derived from the endogenous clock in the hypothalamic suprachiasmatic nucleus (SCN).

Acetylserotonin O-methyltransferase is the last enzyme of the melatonin biosynthesis pathway, catalyzing the transfer of a methyl group from S-adenosyl-L-methionine onto N-acetyl-serotonin, to produce melatonin.

Melatonin levels are under strong genetic influence and have heterogeneous expression among individuals [PMID 21517957]. Abnormal melatonin synthesis has been reported as a risk factor for a variety of medical conditions, such as diabetes and psychiatric disorders [PMID 18516223].

Steps:
1. L-tryptophan + a 5,6,7,8-tetrahydropteridine + oxygen => 5-hydroxy-L-tryptophan + a 4a-hydroxytetrahydropteridine (EC 1.14.16.4; TRYPTOPHAN-5-MONOOXYGENASE-RXN)
   enzyme: tryptophan 5-hydroxylase [Homo sapiens], encoded by TPH1 (P17752); activated by Fe2+ (allosteric); inhibited by L-tryptophan, p-chlorophenylalanine
   enzyme: tryptophan 5-hydroxylase [Homo sapiens], encoded by TPH2 (Q8IWU9)
2. 5-hydroxy-L-tryptophan + H+ => serotonin + CO2 (EC 4.1.1.28; RXN3DJ-170)
   enzyme: 5-hydroxy-L-tryptophan decarboxylase [Homo sapiens], encoded by DDC (P20711)
   enzyme: 5-hydroxytryptophan decarboxylase [Mus musculus], encoded by Ddc (O88533)
3. acetyl-CoA + serotonin => H+ + coenzyme A + N-acetyl-serotonin (EC 2.3.1.87; RXN3DJ-35528)
   enzyme: serotonin N-acetyltransferase [Mus musculus], encoded by Aanat (O88816)
   enzyme: serotonin N-acetyltransferase [Homo sapiens], encoded by AANAT (Q16613)
4. S-adenosyl-L-methionine + N-acetyl-serotonin => H+ + S-adenosyl-L-homocysteine + melatonin (EC 2.1.1.4; ACETYLSEROTONIN-O-METHYLTRANSFERASE-RXN)
   enzyme: hydroxyindole O-methyltransferase [Homo sapiens], encoded by ASMT (P46597)
   enzyme: acetylserotonin O-methyltransferase, gene not recorded
   enzyme: hydroxyindole O-methyltransferase [Mus musculus], encoded by Asmt

Genes (8): TPH1, TPH2, DDC, Ddc, Aanat, AANAT, ASMT, Asmt
